Caption: Proposed pathway for syntrophic benzoate metabolism adapted from McInerney et al.[]. The enzymes involved are: BamY, benzoyl-CoA ligase; BamI, benzoyl-CoA reductase; BamR, cyclohex-1,5-diene-1-carboxyl-CoA hydratase; BamQ, 6-hydroxycyclohexane-1-carboxyl-CoA dehydrogenase; BamA, 6-oxocyclohexane-1-carboxyl-CoA hydrolase. Gene product designations are from [,,]. Reactions with question marks are postulated routes for cyclohex-1-ene-1-carboxyl-CoA and cyclohexane carboxyl-CoA formation, but enzymatic evidence is lacking. ATP synthesis from acetyl-CoA could occur by archaeal-like acetyl-CoA synthetases (ADP-forming) (Acd) or by enzymes similar to phosphotransacetylase (Pta) and acetate kinase (AK). Reducing equivalents, [H].
Paper: Syntrophy in Anaerobic Global Carbon Cycles. Michael J. McInerney, et al. Curr Opin Biotechnol. ;20(6):623-632. PMC2790021, F2
Pathway figure: Proposed pathway for syntrophic benzoate metabolism adapted from McInerney et al.
